glutathione degradation (DUG pathway)

Organisms with evidence: Arabidopsis thaliana, Saccharomyces cerevisiae, Homo sapiens, Escherichia coli str. K-12 substr. MG1655, Rattus norvegicus
Source: MetaCyc

Steps:
1. glutathione + H2O => L-cysteinylglycine + L-glutamate (EC 3.4.19.13; RXN-12618)
   enzyme: (glutathion γ-glutamyl hydrolase [Arabidopsis thaliana], encoded by GGT4 (At4g29210); inhibited by acivicin; located in vacuole
   enzyme: glutathione hydrolase, gene not recorded (protein glutathione hydrolase, large subunit + glutathione hydrolase, small subunit)
   enzyme: glutathione γ-glutamate hydrolase [Saccharomyces cerevisiae], encoded by ECM38 (YLR299W); located in vacuolar membrane, storage vacuole
   enzyme: glutathione hydrolase [Saccharomyces cerevisiae], encoded by DUG3 (YNL191W) + DUG2 (YBR281C); located in cytosol
   enzyme: glutathione hydrolase [Homo sapiens], encoded by GGT5
   enzyme: glutathione hydrolase [Escherichia coli], encoded by ggt
   enzyme: glutathione hydrolase [Homo sapiens], encoded by GGT1 (P19440); located in membrane
2. L-cysteinylglycine + H2O => L-cysteine + glycine (EC 3.4.13.18; RXN-6622)
   enzyme: cysteinylglycine dipeptidase [Escherichia coli], encoded by pepN (b0932); located in cytosol, inner membrane (sensu Gram-negative Bacteria)
   enzyme: cysteinylglycine dipeptidase [Escherichia coli], encoded by pepA (b4260), pepD (b0237); located in cytosol
   enzyme: Cys-Gly metallodipeptidase [Saccharomyces cerevisiae], encoded by DUG1 (YFR044C); cofactors: Zn2+, Mn2+
   enzyme: cysteinylglycine dipeptidase [Rattus norvegicus], encoded by Anpep (P15684); activated by Zn2+ (allosteric); inhibited by bestatin
   enzyme: cysteinylglycine dipeptidase [Escherichia coli], encoded by pepB (b2523); activated by Ni2+, Mn2+; inhibited by EDTA; located in cytosol
   enzyme: cysteinylglycine dipeptidase [Rattus norvegicus], encoded by LAP3 (Q68FS4)

Genes (14): GGT4, ECM38, DUG3, DUG2, GGT5, ggt, GGT1, pepN, pepA, DUG1, pepD, Anpep, pepB, LAP3

Identifier: PWY-7559
Pathway class: Cofactor, Carrier, and Vitamin Degradation
Linked pathways: L-cysteine -> glutathione biosynthesis; glutathione -> glutathione biosynthesis
Expected taxonomic range: Fungi
